CRADD (Homo sapiens): relations recorded in Comparative Toxicogenomics Database
Gene-to-gene relations here were derived automatically, often by joining two papers through a shared chemical. They need not mean that one gene acts on the other.

CRADD has its expression controlled by INS [PMID 28628672].
CRADD is affected by (-)-epigallocatechin 3-gallate [PMID 16084531, 22079256]; (S)-naringenin [PMID 36235125]; 17beta-estradiol [PMID 31614463]; 3-chloropropane-1,2-diol [PMID 28070108]; 3-isobutyl-1-methyl-7H-xanthine [PMID 28628672]; 8-Br-cAMP [PMID 22079614]; Aroclor 1254 [PMID 16934159]; CGP 52608 [PMID 28238834]; N(alpha)-methyl-L-tryptophan [PMID 31054353]; N-acetyl-L-cysteine [PMID 16084531]; aflatoxin B1 [PMID 21641981, 22100608, 27153756]; aristolochic acid A [PMID 33212167]; benzene [PMID 19162166]; benzo[a]pyrene [PMID 19770486, 20064835, 22316170, 26238291, 27901495, 32234424]; benzo[a]pyrene diol epoxide I [PMID 17944540, 26238291]; beta-carotene [PMID 17034753]; bisphenol A [PMID 21277958, 31601247, 36235125]; bisphenol F [PMID 28628672]; cannabidiol [PMID 30096889]; copper(II) sulfate [PMID 19549813]; cyclosporin A [PMID 20106945, 27989131]; dexamethasone [PMID 28628672]; fulvestrant [PMID 31601247]; indometacin [PMID 28628672]; ozone [PMID 35430440].
CRADD is affected by paracetamol [PMID 29067470, 33387578]; paraquat [PMID 18836921]; potassium chromate [PMID 22079256]; quercetin [PMID 36982678]; sodium arsenite [PMID 12016162]; temozolomide [PMID 31758290].
CRADD is in a complex with RORA.